# CRYBB3
Organism: Homo sapiens
Identifier: P26998
Protein name: Beta-crystallin B3

Regulation collected from pathway and interaction resources:
1. CRYBB2 (Beta-crystallin B2) activates CRYBB3 [SIGNOR; PMID 16319073]
2. E2F4 (Transcription factor E2F4) regulates transcription of CRYBB3 [HTRIdb; PMID 17531812]
3. Binding partners, no direction known: CRYBA1 [HINT, HPRD, HuRI, IntAct; PMID 17662718, 25416956, 32296183]; CRYBA2 [HPRD, SPIKE; PMID 17662718]; CRYBB3 [HINT, HPRD; PMID 17662718]

Intercellular roles and location: intracellular